Analysis of Two New Arabinosyltransferases Belonging to the Carbohydrate-Active Enzyme (CAZY) Glycosyl Transferase Family1 Provides Insights into Disease Resistance and Sugar Donor Specificity
Analysis of Two New Arabinosyltransferases Belonging to the Carbohydrate-Active Enzyme (CAZY) Glycosyl Transferase Family1 Provides Insights into Disease Resistance and Sugar Donor Specificity. Thomas Louveau, et al. Plant Cell. 2018 Dec;30(12):3038-3057. PMC6354260, F1

Triterpene Glycoside Structures and Avenacin Biosynthesis.(A) Avenacins: antifungal defense compounds from oat.(B) Soyasaponin Ab, a triterpene glycoside associated with bitterness and anti-feedant activity in soybean.(C) Current understanding of the avenacin biosynthetic pathway. The major avenacin, A-1, is synthesized from the linear isoprenoid precursor 2,3-oxidosqualene. 2,3-Oxidosqualene is cyclized by the triterpene synthase AsbAS1 (SAD1) to the pentacyclic triterpene scaffold β-amyrin (). β-Amyrin is then oxidized to EpHβA by the cytochrome P450 enzyme AsCYP51H10 (SAD2; ). Subsequent, as-yet uncharacterized modifications involve a series of further oxygenations and addition of a branched trisaccharide moiety at the C-3 position, initiated by introduction of an l-Ara. Acylation at the C-21 position is performed by the AsSCPL1 (SAD7). The acyl donor used by AsSCPL1 is N-methyl anthranilate glucoside, which is generated by the methyl transferase AsMT1 and the glucosyl transferase AsUGT74H5 (SAD10; , ; ).
